# IlvY regulon

Organism: Enterobacter sp. 638
Source: RegPrecise 3
Regulator type: Transcription factor
Regulation mode: repressor (activator)
Size: 2 genes in 2 operons
Method: comparative genomics reconstruction; positions are relative to the first gene's start codon

Regulated operons:
Operon ilvY
  Sites: ATTGCGGAAATTGATAT at -70 (score 4.7); GTTGCAATTTCTGCAAC at -39 (score 5)
  ilvY (Ent638_4010): transcriptional activator IlvY
Operon ilvC
  Sites: GTTGCAGAAATTGCAAC at -137 (score 5); ATATCAATTTCCGCAAT at -106 (score 4.7)
  ilvC (Ent638_4009): ketol-acid reductoisomerase

Biological process: Branched-chain amino acid biosynthesis
Effector: 2-Acetolactate
Regulator family: LysR
Regulator locus tag: Ent638_4010
Regulog: IlvY - Enterobacteriales
